Organism: Shewanella baltica (strain OS223)

Member: Thymidylate synthase, gene thyA (Sbal223_3125), UniProt B8EBR5, EC 2.1.1.45
  dUMP + (6R)-5,10-methylene-5,6,7,8-tetrahydrofolate = 7,8-dihydrofolate + dTMP [RHEA:12104]
  Location: Cytoplasm
  Function: Catalyzes the reductive methylation of 2'-deoxyuridine-5'-monophosphate (dUMP) to 2'-deoxythymidine-5'-monophosphate (dTMP) while utilizing 5,10-methylenetetrahydrofolate (mTHF) as the methyl donor and reductant in the reaction, yielding dihydrofolate (DHF) as a by-product. This enzymatic reaction provides an intracellular de novo source of dTMP, an essential precursor for DNA biosynthesis.
  Evidence for the pathway: by sequence model

Pathway: dTTP biosynthesis (pyrimidine metabolism) in Shewanella baltica (strain OS223).
